MNXR130220: hydroperoxide dehydratase

Reaction: (13S)-hydroperoxy-(9Z,11E)-octadecadienoate = an epoxide + H2O
Not balanced or not checked.
EC numbers: 4.2.1.92 (hydroperoxide dehydratase)

The same reaction in each source database:
- SABIO-RK 11020: (9Z,11E)-(13S)-13-Hydroperoxyoctadeca-9,11-dienoate = H2O + Epoxide
